Relations of Homo sapiens NRG4 in Comparative Toxicogenomics Database, through Pathway Commons

NRG4 is affected by 2-palmitoylglycerol [PMID 37199045]; N(alpha)-methyl-L-tryptophan [PMID 31054353]; benzo[a]pyrene diol epoxide I [PMID 20382639]; paracetamol [PMID 29067470]; silicon dioxide [PMID 25895662]; sodium arsenite [PMID 21457566]; tris(2-butoxyethyl) phosphate [PMID 29024780]; urethane [PMID 28818685].